Organism: Homo sapiens

Receptors in cell-cell communication lists:
SDC1 (Syndecan-1): listed by CellTalkDB, ConnectomeDB2025, LIANA consensus, LRdb, NicheNet v2, OmniPath ligrecextra, Ramilowski 2015, connectomeDB2020, iTALK; secreted ligand; inferred from the human pair; literature supported; PMID 1369684
THBD (Thrombomodulin): listed by CellTalkDB, Cellinker (via LIANA), LIANA consensus, LRdb, NicheNet v2, OmniPath ligrecextra, Ramilowski 2015, connectomeDB2020, iTALK; secreted ligand; literature supported; PMID 15841214
TLR4 (Toll-like receptor 4): listed by CellTalkDB, Cellinker (via LIANA), ConnectomeDB2025, LIANA consensus, LRdb, NicheNet v1, NicheNet v2, OmniPath ligrecextra; inferred from the human pair; predicted; stimulation; PMID 20348922, 16267105, 23519706, 20547845, 20067962
AGER (Advanced glycation end product-specific receptor): listed by CellTalkDB, Cellinker (via LIANA), ConnectomeDB2025, LIANA consensus, NicheNet v1, NicheNet v2, Qiao 2014; inferred from the human pair; predicted; PMID 32296583, 7592757
HAVCR2 (Hepatitis A virus cellular receptor 2): listed by Cellinker (via LIANA), ConnectomeDB2025, ICELLNET (via LIANA), ICELLNET v2, LIANA consensus, NicheNet v2, connectomeDB2020; Checkpoint: TIM; secreted ligand; inferred from the human pair; PMID 22842346, 27192565
TLR2 (Toll-like receptor 2): listed by CellTalkDB, Cellinker (via LIANA), ConnectomeDB2025, LIANA consensus, NicheNet v1, NicheNet v2; inferred from the human pair; predicted; PMID 20192808, 19143470
CXCR4 (C-X-C chemokine receptor type 4): listed by CellTalkDB, Cellinker (via LIANA), ConnectomeDB2025, LIANA consensus, NicheNet v2; PMID 22370717
TLR9 (Toll-like receptor 9): listed by CellTalkDB, LIANA consensus, NicheNet v1, NicheNet v2; predicted; PMID 24267232
AR (Androgen receptor): listed by NicheNet v1, Qiao 2014; predicted
CD163 (Scavenger receptor cysteine-rich type 1 protein M130): listed by CellTalkDB, NicheNet v2; PMID 28464519
LY96 (Lymphocyte antigen 96): listed by ConnectomeDB2025, NicheNet v1; predicted; PMID 25559892
PGR (Progesterone receptor): listed by NicheNet v1, Qiao 2014; predicted
PTPRZ1 (Receptor-type tyrosine-protein phosphatase zeta): listed by NicheNet v1, Qiao 2014; predicted
AGTRAP (Type-1 angiotensin II receptor-associated protein): listed by NicheNet v1; predicted
FAS (Tumor necrosis factor receptor superfamily member 6): listed by NicheNet v1; predicted
HSPA1A (Heat shock 70 kDa protein 1A): listed by Qiao 2014
HSPA1B (Heat shock 70 kDa protein 1B): listed by Qiao 2014
ITGA4 (Integrin alpha-4): listed by NicheNet v1; predicted
ITGAV (Integrin alpha-V): listed by ConnectomeDB2025; PMID 20826760
ITGB3 (Integrin beta-3): listed by ConnectomeDB2025; PMID 20826760
LRP1 (Prolow-density lipoprotein receptor-related protein 1): listed by ConnectomeDB2025; PMID 36028175
NR3C1 (Glucocorticoid receptor): listed by Qiao 2014
NTRK1 (High affinity nerve growth factor receptor): listed by NicheNet v1; predicted
SCARA5 (Scavenger receptor class A member 5): listed by ConnectomeDB2025; inferred from the human pair; PMID 27647835
TLR1 (Toll-like receptor 1): listed by NicheNet v1; predicted
TREM1 (Triggering receptor expressed on myeloid cells 1): listed by ConnectomeDB2025; PMID 38203798

Ligand: HMGB1
Protein name: High mobility group protein B1